Etnppl mouse PMID:39312446
Organism: Mus musculus
Type: Gene Ontology causal activity model

Activities:
1. activity of Etnppl [mutant phenotype: PMID 39312446]
   occurs in: hepatocyte [PMID 39312446]
   is causally upstream of or within phosphatidylethanolamine metabolic process [mutant phenotype: PMID 39312446]

2. activity of Etnppl [mutant phenotype: PMID 39312446]
   occurs in: plasma [PMID 39312446]
   is causally upstream of or within lipid metabolic process [mutant phenotype: PMID 39312446]

3. activity of Etnppl [mutant phenotype: PMID 39312446]
   occurs in: plasma [PMID 39312446]
   is causally upstream of or within lipoprotein metabolic process [mutant phenotype: PMID 39312446]

4. activity of Etnppl [mutant phenotype: PMID 39312446]
   occurs in: hepatocyte [PMID 39312446]
   is causally upstream of or within gene expression [mutant phenotype: PMID 39312446]

Gene products: Etnppl